Data on one enzyme class from the literature (BRENDA) (part 2 of 3)
Reaction: hydrolysis of polypeptides, preferably at -Xaa-/-Arg-Lys-, and less commonly at -Arg-/-Arg-Xaa-, in which Xaa is not Arg or Lys

Metals and ions:
- amino acid sequence contains the His-Phe-Leu-Glu-His zinc-binding motif; Rattus norvegicus [Pierotti 1994]
- cation-dependent enzyme, structural rather than catalytical role of metal ions cannot be excluded; Rattus norvegicus [Chesneau 1994]
- member of pitrilysin family of Zn-containing metallopeptidases; Rattus norvegicus [Pierotti 1994]
- metalloendopeptidase; Rattus norvegicus, Homo sapiens [Chesneau 1994, Pierotti 1994, Bernstein 2007]
- Zn2+ (Zn2+-metallopeptidase); Rattus norvegicus [Csuhai 1999]
- Zn2+ (a zinc peptidase); Mus musculus [Hiraoka 2014]
- Zn2+ (contains zinc); Homo sapiens [Kanda 2012]
- Zn2+ (metalloendopeptidase); Rattus norvegicus, Mus musculus [Foulon 1997, BRENDA reference 752627]
- Zn2+ (metallopeptidase); Rattus norvegicus [Chow 2000]
- Zn2+ (metalloprotease); Homo sapiens [Korovkina 2009]
- Zn2+ (metalloprotease, possessing an inverted active site zinc binding motif); Mus musculus [Chow 2003]

Activators (+):
- increase in enzyme activity by 50% upon formation of complex with mitochondrial malate dehydrogenase; Rattus norvegicus [Chow 2005]
- p42IP4 (p42IP4 (centaurin alpha1) enhances the enzymatic activity of NRD 3-4 times.); Homo sapiens [Borrmann 2011b]

Inhibitors (-):
- Mg2+ (0.1 mM); no inhibition by IAA, phosphoramidon, captopril, phenylmethylsulfonyl fluoride, leupeptin, guanidylethylmercaptosuccinic acid (i.e. GEMSA); Rattus norvegicus [Cohen 1995]
- diisopropyl fluorophosphate (6 mM); Mg2+ (1 mM; Rattus norvegicus [Gluschankof 1987]
- no inhibition by IAA, phosphoramidon, captopril, phenylmethylsulfonyl fluoride, leupeptin, guanidylethylmercaptosuccinic acid (i.e. GEMSA); Rattus norvegicus [Chesneau 1994]
- 1,10-phenanthroline; Rattus norvegicus [Foulon 1997]
- 1,10-phenanthroline (0.1 mM); Rattus norvegicus [Cohen 1995]
- 1,10-phenanthroline (chelator function, hNRDc1 is Zn2+ dependant); Homo sapiens [Korovkina 2009]
- 1,10-phenanthroline (dynorphin A or [Ala17,Tyr20]-somatostatin-28-(10-20)-NH2 as substrate); Rattus norvegicus [Chesneau 1994]
- 2-aminobenzoyl-GGFIRRVGQ-EDDnp (alternate substrate inhibitor); Mus musculus [Chow 2003]
- 2-aminobenzoyl-GGFLRRVGQ-N[2,4-dinitrophenyl]-ethylenediamine (substrate inhibitionl); Rattus norvegicus [Csuhai 1999]
- amastatin; Rattus norvegicus [Foulon 1997]
- amastatin (0.02 mM); Rattus norvegicus [Cohen 1995]
- amastatin (0.02 mM; dynorphin A or [Ala17,Tyr20]-somatostatin-28-NH2 as substrate; strong); Rattus norvegicus [Chesneau 1994]
- bestatin; Rattus norvegicus [Foulon 1997]
- bestatin (0.02 mM); Rattus norvegicus [Cohen 1995]
- bestatin (dynorphin A or [Ala17,Tyr20]-somatostatin-28-NH2 as substrate; less efficient than amastatin); Rattus norvegicus [Chesneau 1994]
- bestatin (strong, 0.05 mM); Rattus norvegicus [Gluschankof 1987]
- beta-endorphin (substrate inhibitor); Mus musculus [Chow 2003]
- Ca2+ (1 mM); Rattus norvegicus [Gluschankof 1987]
- Ca2+ (not); Rattus norvegicus [Chesneau 1994, Cohen 1995]
- Chelating agents (strong); Rattus norvegicus [Gluschankof 1987]
- Co2+ (0.1 mM); Rattus norvegicus [Chesneau 1994, Cohen 1995]
- Co2+ (1 mM; strong); Rattus norvegicus [Gluschankof 1987]
- Cu2+; Rattus norvegicus [Chesneau 1994]
- Cu2+ (0.1 mM); Rattus norvegicus [Cohen 1995]
- Cu2+ (1 mM; strong); Rattus norvegicus [Gluschankof 1987]
- DTT (dynorphin A or [Ala17,Tyr20]-somatostatin-28-NH2 as substrate; weak); Rattus norvegicus [Chesneau 1994]
- DTT (weak); Rattus norvegicus [Cohen 1995]
- EDTA; Rattus norvegicus [Foulon 1997]
- EDTA (0.01 mM; not by Cu2+; reversible by low concentrations of Zn2+ or Mn2+; to a lesser extent by Co2+, Ca2+; to a lesser extent by Mg2+ (not)); Rattus norvegicus [Cohen 1995]
- EDTA (10 mM); Rattus norvegicus [Gluschankof 1987]
- EDTA (dynorphin A or [Ala17,Tyr20]-somatostatin-28-(10-20)-NH2 as substrate; reversible by low concentrations of Zn2+ or Mn2+; to a lesser extent by Co2+, Ca2+; to a lesser extent by Mg2+ (not)); Rattus norvegicus [Chesneau 1994]
- EGTA (0.01 mM); Rattus norvegicus [Cohen 1995]
- EGTA (10 mM); Rattus norvegicus [Gluschankof 1987]
- EGTA (dynorphin A or [Ala17,Tyr20]-somatostatin-28-(10-20)-NH2 as substrate); Rattus norvegicus [Chesneau 1994]
- Mn2+; Rattus norvegicus [Chesneau 1994, Cohen 1995]
- N-ethylmaleimide; Rattus norvegicus [Cohen 1995, Foulon 1997]
- N-ethylmaleimide (strong, dynorphin A or [Ala17,Tyr20]-somatostatin-28-NH2 as substrate); Rattus norvegicus [Chesneau 1994]
- N-tosyl-L-Phe chloromethyl ketone; Rattus norvegicus [Cohen 1995]
- N-tosyl-L-Phe chloromethyl ketone (i.e. TPCK, 0.25 mM); Rattus norvegicus [Chesneau 1994]
- NaCl; Mus musculus [Ma 2002]
- phosphate buffer; Mus musculus [Ma 2002]
- spermine; Rattus norvegicus [Csuhai 1999]
- Zn2+ (0.1 mM; strong); Rattus norvegicus [Cohen 1995]
- Zn2+ (1 mM; strong); Rattus norvegicus [Gluschankof 1987]
- Zn2+ (strong); Rattus norvegicus [Chesneau 1994]

KM:
- 0.00023 mM for 2-aminobenzoyl-GGFLRRVGQ-N[2,4-dinitrophenyl]-ethylenediamine (pH 6.5, 34°C); Rattus norvegicus [Csuhai 1999]
- 0.00031 mM for 2-aminobenzoyl-GGFLRRVGQ-N[2,4-dinitrophenyl]-ethylenediamine (pH 8.0, 34°C); Rattus norvegicus [Csuhai 1999]
- 0.0005 mM for Somatostatin-14 (pH 7.0, 37°C); Mus musculus [Chow 2003]
- 0.00054 mM for 2-aminobenzoyl-TPLVTLX1X2NAIIKQED(2,4-dinitrophenyl) (pH 7.0, 37°C, R-K); Mus musculus [Chow 2003]
- 0.00117 mM for 2-aminobenzoyl-TPLVTLX1X2NAIIKQED(2,4-dinitrophenyl) (pH 7.0, 37°C, KK); Mus musculus [Chow 2003]
- 0.0014 mM for 2-aminobenzoyl-GGFIRRVGQ-N-(2,4-dinitrophenyl)ethylenediamine (pH 7.0, 37°C); Mus musculus [Chow 2003]
- 0.0014 mM for betaendorphin (pH 7.0, 37°C); Mus musculus [Chow 2003]
- 0.0015 mM for 2-aminobenzoyl-GGFLRRVGQ-N[2,4-dinitrophenyl]-ethylenediamine (pH 6.0, 34°C); Rattus norvegicus [Csuhai 1999]
- 0.0017 mM for calcitonin (pH 7.0, 37°C); Mus musculus [Chow 2003]
- 0.0019 mM for 2-aminobenzoyl-GFSPFRSSRQED(2,4-dinitrophenyl) (pH 7.0, 37°C); Mus musculus [Chow 2003]
- 0.00192 mM for 2-aminobenzoyl-GGFLRRVGQ-N[2,4-dinitrophenyl]-ethylenediamine (pH 8.0, 34°C, 25 mM KCl); Rattus norvegicus [Csuhai 1999]
- 0.002 mM for 2-aminobenzoyl-GGFLRRVGQ-N[2,4-dinitrophenyl]-ethylenediamine (pH 6.5, 34°C, 50 mM KCl); Rattus norvegicus [Csuhai 1999]
- 0.002 mM for dynorphin B13 (pH 7.0, 37°C); Mus musculus [Chow 2003]
- 0.0026 mM for 2-aminobenzoyl-GGFYRRVGQ-ethylenediamine-2,4-dinitrophenyl (pH 7.0, hydrolysis of the peptide series 2-aminobenzoyl-GGFYXXVGQ-ethylenediamine-2,4-dinitrophenyl); Rattus norvegicus [Chow 2000]
- 0.003 mM for 2-aminobenzoyl-GGFNRKVGQ-ethylenediamine-2,4-dinitrophenyl (pH 7.0, hydrolysis of the peptide series 2-aminobenzoyl-GGFXRKVGQ-ethylenediamine-2,4-dinitrophenyl); Rattus norvegicus [Chow 2000]
- 0.003 mM for 2-aminobenzoyl-GGFYKRVGQ-ethylenediamine-2,4-dinitrophenyl (pH 7.0, hydrolysis of the peptide series 2-aminobenzoyl-GGFYXXVGQ-ethylenediamine-2,4-dinitrophenyl); Rattus norvegicus [Chow 2000]
- 0.0033 mM for 2-aminobenzoyl-GGFIRRVGQ-ethylenediamine-2,4-dinitrophenyl (pH 7.0, hydrolysis of the peptide series 2-aminobenzoyl-GGFIXXVGQ-ethylenediamine-2,4-dinitrophenyl); Rattus norvegicus [Chow 2000]
- 0.0035 mM for 2-aminobenzoyl-MISLMKRPQED(2,4-dinitrophenyl) (pH 7.0, 37°C); Mus musculus [Chow 2003]
- 0.0036 mM for 2-aminobenzoyl-GGFLRRVGQ-ethylenediamine-2,4-dinitrophenyl (pH 7.0, hydrolysis of the peptide series 2-aminobenzoyl-GGFLXXVGQ-ethylenediamine-2,4-dinitrophenyl); Rattus norvegicus [Chow 2000]
- 0.0039 mM for 2-aminobenzoyl-GGFYKKVGQ-ethylenediamine-2,4-dinitrophenyl (pH 7.0, hydrolysis of the peptide series 2-aminobenzoyl-GGFYXXVGQ-ethylenediamine-2,4-dinitrophenyl); Rattus norvegicus [Chow 2000]
- 0.004 mM for 2-aminobenzoyl-GGFSRKVGQ-ethylenediamine-2,4-dinitrophenyl (pH 7.0, hydrolysis of the peptide series 2-aminobenzoyl-GGFXRKVGQ-ethylenediamine-2,4-dinitrophenyl); Rattus norvegicus [Chow 2000]
- 0.0041 mM for 2-aminobenzoyl-MISLMKRPPGFSPFRSSRINH2 (pH 7.0, 37°C); Mus musculus [Chow 2003]
- 0.0044 mM for 2-aminobenzoyl-GGFHRKVGQ-ethylenediamine-2,4-dinitrophenyl (pH 7.0, hydrolysis of the peptide series 2-aminobenzoyl-GGFXRKVGQ-ethylenediamine-2,4-dinitrophenyl); Rattus norvegicus [Chow 2000]
- 0.0048 mM for 2-aminobenzoyl-GGFLRKHGQ-ethylenediamine-2,4-dinitrophenyl (pH 7.0, hydrolysis of the peptide series 2-aminobenzoyl-GGFLRKXGQ-ethylenediamine-2,4-dinitrophenyl); Rattus norvegicus [Chow 2000]
- 0.0049 mM for 2-aminobenzoyl-GGFLRKLGQ-ethylenediamine-2,4-dinitrophenyl (pH 7.0, hydrolysis of the peptide series 2-aminobenzoyl-GGFLRKXGQ-ethylenediamine-2,4-dinitrophenyl); Rattus norvegicus [Chow 2000]
- 0.0051 mM for 2-aminobenzoyl-GGFLKRVGQ-ethylenediamine-2,4-dinitrophenyl (pH 7.0, hydrolysis of the peptide series 2-aminobenzoyl-GGFLXXVGQ-ethylenediamine-2,4-dinitrophenyl); Rattus norvegicus [Chow 2000]
- 0.0051 mM for 2-aminobenzoyl-GGFLRKIGQ-ethylenediamine-2,4-dinitrophenyl (pH 7.0, hydrolysis of the peptide series 2-aminobenzoyl-GGFLRKXGQ-ethylenediamine-2,4-dinitrophenyl); Rattus norvegicus [Chow 2000]
- 0.0053 mM for 2-aminobenzoyl-GGFWRKVGQ-ethylenediamine-2,4-dinitrophenyl (pH 7.0, hydrolysis of the peptide series 2-aminobenzoyl-GGFXRKVGQ-ethylenediamine-2,4-dinitrophenyl); Rattus norvegicus [Chow 2000]
- 0.0054 mM for 2-aminobenzoyl-GGNLRKVGQ-ethylenediamine-2,4-dinitrophenyl (pH 7.0, hydrolysis of the peptide series 2-aminobenzoyl-GGXLRKVGQ-ethylenediamine-2,4-dinitrophenyl); Rattus norvegicus [Chow 2000]
- 0.0055 mM for 2-aminobenzoyl-GGFLRKWGQ-ethylenediamine-2,4-dinitrophenyl (pH 7.0, hydrolysis of the peptide series 2-aminobenzoyl-GGFLRKXGQ-ethylenediamine-2,4-dinitrophenyl); Rattus norvegicus [Chow 2000]
- 0.0055 mM for Somatostatin-28; Rattus norvegicus [Gomez 1985]
- 0.0057 mM for 2-aminobenzoyl-GGFLRKVGQ-ethylenediamine-2,4-dinitrophenyl (pH 7.0, hydrolysis of the peptide series 2-aminobenzoyl-GGFLRKXGQ-ethylenediamine-2,4-dinitrophenyl); Rattus norvegicus [Chow 2000]
- 0.0057 mM for 2-aminobenzoyl-GGHLRKVGQ-ethylenediamine-2,4-dinitrophenyl (pH 7.0, hydrolysis of the peptide series 2-aminobenzoyl-GGXLRKVGQ-ethylenediamine-2,4-dinitrophenyl); Rattus norvegicus [Chow 2000]
- 0.0061 mM for 2-aminobenzoyl-GGFARKVGQ-ethylenediamine-2,4-dinitrophenyl (pH 7.0, hydrolysis of the peptide series 2-aminobenzoyl-GGFXRKVGQ-ethylenediamine-2,4-dinitrophenyl); Rattus norvegicus [Chow 2000]
- 0.0062 mM for 2-aminobenzoyl-GGFIRKVGQ-ethylenediamine-2,4-dinitrophenyl (pH 7.0, hydrolysis of the peptide series 2-aminobenzoyl-GGFXRKVGQ-ethylenediamine-2,4-dinitrophenyl); Rattus norvegicus [Chow 2000]
- 0.00625 mM for ANF-(1-28); Rattus norvegicus [Chesneau 1994, Cohen 1995]
- 0.0064 mM for 2-aminobenzoyl-GGILRKVGQ-ethylenediamine-2,4-dinitrophenyl (pH 7.0, hydrolysis of the peptide series 2-aminobenzoyl-GGXLRKVGQ-ethylenediamine-2,4-dinitrophenyl); Rattus norvegicus [Chow 2000]
- 0.00645 mM for dynorphin A; Rattus norvegicus [Chesneau 1994, Cohen 1995]
- 0.0065 mM for 2-aminobenzoyl-GGFLRKVGQ-ethylenediamine-2,4-dinitrophenyl (pH 7.0, hydrolysis of the peptide series 2-aminobenzoyl-GGFXRKVGQ-ethylenediamine-2,4-dinitrophenyl and hydrolysis of the peptide series 2-aminobenzoyl-GGXLRKVGQ-ethylenediamine-2,4-dinitrophenyl and hydrolysis of the peptide series 2-aminobenzoyl-GGFLXXVGQ-ethylenediamine-2,4-dinitrophenyl); Rattus norvegicus [Chow 2000]
- 0.0065 mM for 2-aminobenzoyl-GGSLRKVGQ-ethylenediamine-2,4-dinitrophenyl (pH 7.0, hydrolysis of the peptide series 2-aminobenzoyl-GGXLRKVGQ-ethylenediamine-2,4-dinitrophenyl); Rattus norvegicus [Chow 2000]
- 0.0066 mM for 2-aminobenzoyl-GGFLRKFGQ-ethylenediamine-2,4-dinitrophenyl (pH 7.0, hydrolysis of the peptide series 2-aminobenzoyl-GGFLRKXGQ-ethylenediamine-2,4-dinitrophenyl); Rattus norvegicus [Chow 2000]
- 0.0067 mM for 2-aminobenzoyl-GGMLRKVGQ-ethylenediamine-2,4-dinitrophenyl (pH 7.0, hydrolysis of the peptide series 2-aminobenzoyl-GGXLRKVGQ-ethylenediamine-2,4-dinitrophenyl); Rattus norvegicus [Chow 2000]
- 0.0072 mM for 2-aminobenzoyl-GGFIRKVGQ-ethylenediamine-2,4-dinitrophenyl (pH 7.0, hydrolysis of the peptide series 2-aminobenzoyl-GGFIXXVGQ-ethylenediamine-2,4-dinitrophenyl); Rattus norvegicus [Chow 2000]
- 0.0072 mM for 2-aminobenzoyl-GGFMRKVGQ-ethylenediamine-2,4-dinitrophenyl (pH 7.0, hydrolysis of the peptide series 2-aminobenzoyl-GGFXRKVGQ-ethylenediamine-2,4-dinitrophenyl); Rattus norvegicus [Chow 2000]
- 0.0073 mM for 2-aminobenzoyl-GGFLKKVGQ-ethylenediamine-2,4-dinitrophenyl (pH 7.0, hydrolysis of the peptide series 2-aminobenzoyl-GGFLXXVGQ-ethylenediamine-2,4-dinitrophenyl); Rattus norvegicus [Chow 2000]
- 0.0074 mM for 2-aminobenzoyl-GGALRKVGQ-ethylenediamine-2,4-dinitrophenyl (pH 7.0, hydrolysis of the peptide series 2-aminobenzoyl-GGXLRKVGQ-ethylenediamine-2,4-dinitrophenyl); Rattus norvegicus [Chow 2000]
- 0.0074 mM for 2-aminobenzoyl-GGFIKRVGQ-ethylenediamine-2,4-dinitrophenyl (pH 7.0, hydrolysis of the peptide series 2-aminobenzoyl-GGFIXXVGQ-ethylenediamine-2,4-dinitrophenyl); Rattus norvegicus [Chow 2000]
- 0.0075 mM for 2-aminobenzoyl-GGFIKKVGQ-ethylenediamine-2,4-dinitrophenyl (pH 7.0, hydrolysis of the peptide series 2-aminobenzoyl-GGFIXXVGQ-ethylenediamine-2,4-dinitrophenyl); Rattus norvegicus [Chow 2000]
- 0.0075 mM for 2-aminobenzoyl-GGFLRKMGQ-ethylenediamine-2,4-dinitrophenyl (pH 7.0, hydrolysis of the peptide series 2-aminobenzoyl-GGFLRKXGQ-ethylenediamine-2,4-dinitrophenyl); Rattus norvegicus [Chow 2000]
- 0.0077 mM for 2-aminobenzoyl-TPLVTLX1X2NAIIKQED(2,4-dinitrophenyl) (pH 7.0, 37°C, F-K); Mus musculus [Chow 2003]
- 0.008 mM for 2-aminobenzoyl-GGWLRKVGQ-ethylenediamine-2,4-dinitrophenyl (pH 7.0, hydrolysis of the peptide series 2-aminobenzoyl-GGXLRKVGQ-ethylenediamine-2,4-dinitrophenyl); Rattus norvegicus [Chow 2000]
- 0.008 mM for Somatostatin-14 (pH 7.0, 37°C); Mus musculus [Chow 2003]
- 0.0083 mM for 2-aminobenzoyl-GGFYRKVGQ-ethylenediamine-2,4-dinitrophenyl (pH 7.0, hydrolysis of the peptide series 2-aminobenzoyl-GGFYXXVGQ-ethylenediamine-2,4-dinitrophenyl); Rattus norvegicus [Chow 2000]
- 0.0084 mM for 2-aminobenzoyl-TPLVTLX1X2NAIIKQED(2,4-dinitrophenyl) (pH 7.0, 37°C, WK); Mus musculus [Chow 2003]
- 0.0091 mM for 2-aminobenzoyl-GGLLRKVGQ-ethylenediamine-2,4-dinitrophenyl (pH 7.0, hydrolysis of the peptide series 2-aminobenzoyl-GGXLRKVGQ-ethylenediamine-2,4-dinitrophenyl); Rattus norvegicus [Chow 2000]
- 0.0092 mM for 2-aminobenzoyl-GGVLRKVGQ-ethylenediamine-2,4-dinitrophenyl (pH 7.0, hydrolysis of the peptide series 2-aminobenzoyl-GGXLRKVGQ-ethylenediamine-2,4-dinitrophenyl); Rattus norvegicus [Chow 2000]
- 0.0092 mM for 2-aminobenzoyl-GGYLRKVGQ-ethylenediamine-2,4-dinitrophenyl (pH 7.0, hydrolysis of the peptide series 2-aminobenzoyl-GGXLRKVGQ-ethylenediamine-2,4-dinitrophenyl); Rattus norvegicus [Chow 2000]
- 0.0094 mM for 2-aminobenzoyl-GGFFRKVGQ-ethylenediamine-2,4-dinitrophenyl (pH 7.0, hydrolysis of the peptide series 2-aminobenzoyl-GGFXRKVGQ-ethylenediamine-2,4-dinitrophenyl); Rattus norvegicus [Chow 2000]
- 0.0094 mM for 2-aminobenzoyl-GGFYRKVGQ-ethylenediamine-2,4-dinitrophenyl (pH 7.0, hydrolysis of the peptide series 2-aminobenzoyl-GGFXRKVGQ-ethylenediamine-2,4-dinitrophenyl and hydrolysis of the peptide series 2-aminobenzoyl-GGFLXXVGQ-ethylenediamine-2,4-dinitrophenyl); Rattus norvegicus [Chow 2000]
- 0.0095 mM for 2-aminobenzoyl-GGFVRKVGQ-ethylenediamine-2,4-dinitrophenyl (pH 7.0, hydrolysis of the peptide series 2-aminobenzoyl-GGFXRKVGQ-ethylenediamine-2,4-dinitrophenyl); Rattus norvegicus [Chow 2000]
- 0.0097 mM for 2-aminobenzoyl-GGFLRKNGQ-ethylenediamine-2,4-dinitrophenyl (pH 7.0, hydrolysis of the peptide series 2-aminobenzoyl-GGFLRKXGQ-ethylenediamine-2,4-dinitrophenyl); Rattus norvegicus [Chow 2000]
- 0.01 mM for 2-aminobenzoyl-GGFLRKAGQ-ethylenediamine-2,4-dinitrophenyl (pH 7.0, hydrolysis of the peptide series 2-aminobenzoyl-GGFLRKXGQ-ethylenediamine-2,4-dinitrophenyl); Rattus norvegicus [Chow 2000]
- 0.0101 mM for 2-aminobenzoyl-GGFLRKSGQ-ethylenediamine-2,4-dinitrophenyl (pH 7.0, hydrolysis of the peptide series 2-aminobenzoyl-GGFLRKXGQ-ethylenediamine-2,4-dinitrophenyl); Rattus norvegicus [Chow 2000]
- 0.011 mM for 2-aminobenzoyl-GGFLRKDGQ-ethylenediamine-2,4-dinitrophenyl (pH 7.0, hydrolysis of the peptide series 2-aminobenzoyl-GGFLRKXGQ-ethylenediamine-2,4-dinitrophenyl); Rattus norvegicus [Chow 2000]
- 0.0135 mM for 2-aminobenzoyl-TPLVTLX1X2NAIIKQED(2,4-dinitrophenyl) (pH 7.0, 37°C, MK); Mus musculus [Chow 2003]
- 0.0158 mM for 2-aminobenzoyl-GGFLRRVGQ-N[2,4-dinitrophenyl]-ethylenediamine (pH 6.5, 34°C, 500 mM KCl); Rattus norvegicus [Csuhai 1999]
- 0.0171 mM for 2-aminobenzoyl-TPLVTLX1X2NAIIKQED(2,4-dinitrophenyl) (pH 7.0, 37°C, FR); Mus musculus [Chow 2003]
- 0.0173 mM for Preproneurotensin-(154-170); Rattus norvegicus [Chesneau 1994, Cohen 1995]
- 0.024 mM for dynorphin A-(1-13); Rattus norvegicus [Chesneau 1994, Cohen 1995]
- 0.0266 mM for 2-aminobenzoyl-TPLVTLX1X2NAIIKQED(2,4-dinitrophenyl) (pH 7.0, 37°C, YK); Mus musculus [Chow 2003]
- 0.03 mM for 2-aminobenzoyl-GGFLRRVGQ-N[2,4-dinitrophenyl]-ethylenediamine (pH 8.2, 34°C); Rattus norvegicus [Csuhai 1999]
- 0.043 mM for Somatostatin-28; Rattus norvegicus [Chesneau 1994, Cohen 1995]
- 0.0466 mM for 2-aminobenzoyl-TPLVTLX1X2NAIIKQED(2,4-dinitrophenyl) (pH 7.0, 37°C, L-K); Mus musculus [Chow 2003]
- 0.103 mM for Bovine adrenal medulla dodecapeptide; Rattus norvegicus [Chesneau 1994, Cohen 1995]
- 0.127 mM for dynorphin A-(1-10); Rattus norvegicus [Chesneau 1994, Cohen 1995]
- 0.162 mM for dynorphin A-(1-9); Rattus norvegicus [Chesneau 1994, Cohen 1995]
- 0.209 mM for dynorphin B; Rattus norvegicus [Chesneau 1994, Cohen 1995]
- 0.227 mM for [Arg0,Ala17]-somatostatin-28-(1-19)-NH2; Rattus norvegicus [Chesneau 1994, Cohen 1995]
- 0.428 mM for [Ala17,Tyr20]-Somatostatin-28-(10-20)-NH2; Rattus norvegicus [Chesneau 1994]
- 0.428 mM for [Ala17,Tyr20]-Somatostatin-28-(10-20)-NH2 (or peptide I); Rattus norvegicus [Cohen 1995]
- 0.974 mM for alpha-neoendorphin; Rattus norvegicus [Chesneau 1994, Cohen 1995]

kcat:
- 0.031-0.51 s-1 for 2-aminobenzoyl-GFSPFRSSRQED(2,4-dinitrophenyl) (pH 7.0, 37°C); Mus musculus [Chow 2003]
- 0.04-1.97 s-1 for 2-aminobenzoyl-MISLMKRPQED(2,4-dinitrophenyl) (pH 7.0, 37°C); Mus musculus [Chow 2003]
- 0.187 s-1 for 2-aminobenzoyl-GGFYKKVGQ-ethylenediamine-2,4-dinitrophenyl (pH 7.0, hydrolysis of the peptide series 2-aminobenzoyl-GGFYXXVGQ-ethylenediamine-2,4-dinitrophenyl); Rattus norvegicus [Chow 2000]
- 0.198 s-1 for 2-aminobenzoyl-GGFIKKVGQ-ethylenediamine-2,4-dinitrophenyl (pH 7.0, hydrolysis of the peptide series 2-aminobenzoyl-GGFIXXVGQ-ethylenediamine-2,4-dinitrophenyl); Rattus norvegicus [Chow 2000]
- 0.216 s-1 for 2-aminobenzoyl-TPLVTLX1X2NAIIKQED(2,4-dinitrophenyl) (pH 7.0, 37°C, LK); Mus musculus [Chow 2003]
- 0.24 s-1 for 2-aminobenzoyl-GGFLRKDGQ-ethylenediamine-2,4-dinitrophenyl (pH 7.0, hydrolysis of the peptide series 2-aminobenzoyl-GGFLRKXGQ-ethylenediamine-2,4-dinitrophenyl); Rattus norvegicus [Chow 2000]
- 0.353 s-1 for 2-aminobenzoyl-GGFSRKVGQ-ethylenediamine-2,4-dinitrophenyl (pH 7.0, hydrolysis of the peptide series 2-aminobenzoyl-GGFXRKVGQ-ethylenediamine-2,4-dinitrophenyl); Rattus norvegicus [Chow 2000]
- 0.405 s-1 for 2-aminobenzoyl-GGFYKRVGQ-ethylenediamine-2,4-dinitrophenyl (pH 7.0, hydrolysis of the peptide series 2-aminobenzoyl-GGFYXXVGQ-ethylenediamine-2,4-dinitrophenyl); Rattus norvegicus [Chow 2000]
- 0.41 s-1 for 2-aminobenzoyl-GGFVRKVGQ-ethylenediamine-2,4-dinitrophenyl (pH 7.0, hydrolysis of the peptide series 2-aminobenzoyl-GGFXRKVGQ-ethylenediamine-2,4-dinitrophenyl); Rattus norvegicus [Chow 2000]
- 0.455 s-1 for 2-aminobenzoyl-TPLVTLX1X2NAIIKQED(2,4-dinitrophenyl) (pH 7.0, 37°C, WK and MK); Mus musculus [Chow 2003]
- 0.498 s-1 for 2-aminobenzoyl-TPLVTLX1X2NAIIKQED(2,4-dinitrophenyl) (pH 7.0, 37°C, KK); Mus musculus [Chow 2003]
- 0.628 s-1 for 2-aminobenzoyl-TPLVTLX1X2NAIIKQED(2,4-dinitrophenyl) (pH 7.0, 37°C, FK); Mus musculus [Chow 2003]
- 0.693 s-1 for 2-aminobenzoyl-TPLVTLX1X2NAIIKQED(2,4-dinitrophenyl) (pH 7.0, 37°C, RK); Mus musculus [Chow 2003]
- 0.705 s-1 for 2-aminobenzoyl-GGFWRKVGQ-ethylenediamine-2,4-dinitrophenyl (pH 7.0, hydrolysis of the peptide series 2-aminobenzoyl-GGFXRKVGQ-ethylenediamine-2,4-dinitrophenyl); Rattus norvegicus [Chow 2000]
- 0.78 s-1 for 2-aminobenzoyl-TPLVTLX1X2NAIIKQED(2,4-dinitrophenyl) (pH 7.0, 37°C, YK); Mus musculus [Chow 2003]
- 0.783 s-1 for Somatostatin-14 (pH 7.0, 37°C); Mus musculus [Chow 2003]
- 0.95 s-1 for Somatostatin-14 (pH 7.0, 37°C, reduced somatostatin); Mus musculus [Chow 2003]
- 0.953 s-1 for 2-aminobenzoyl-GGNLRKVGQ-ethylenediamine-2,4-dinitrophenyl (pH 7.0, hydrolysis of the peptide series 2-aminobenzoyl-GGXLRKVGQ-ethylenediamine-2,4-dinitrophenyl); Rattus norvegicus [Chow 2000]
- 1.08 s-1 for 2-aminobenzoyl-GGFARKVGQ-ethylenediamine-2,4-dinitrophenyl (pH 7.0, hydrolysis of the peptide series 2-aminobenzoyl-GGFXRKVGQ-ethylenediamine-2,4-dinitrophenyl); Rattus norvegicus [Chow 2000]
- 1.08 s-1 for 2-aminobenzoyl-GGFNRKVGQ-ethylenediamine-2,4-dinitrophenyl (pH 7.0, hydrolysis of the peptide series 2-aminobenzoyl-GGFXRKVGQ-ethylenediamine-2,4-dinitrophenyl); Rattus norvegicus [Chow 2000]
- 1.22 s-1 for 2-aminobenzoyl-GGFIRKVGQ-ethylenediamine-2,4-dinitrophenyl (pH 7.0, hydrolysis of the peptide series 2-aminobenzoyl-GGFXRKVGQ-ethylenediamine-2,4-dinitrophenyl); Rattus norvegicus [Chow 2000]
- 1.23 s-1 for 2-aminobenzoyl-GGFIRKVGQ-ethylenediamine-2,4-dinitrophenyl (pH 7.0, hydrolysis of the peptide series 2-aminobenzoyl-GGFIXXVGQ-ethylenediamine-2,4-dinitrophenyl); Rattus norvegicus [Chow 2000]
- 1.59 s-1 for 2-aminobenzoyl-GGFLRKNGQ-ethylenediamine-2,4-dinitrophenyl (pH 7.0, hydrolysis of the peptide series 2-aminobenzoyl-GGFLRKXGQ-ethylenediamine-2,4-dinitrophenyl); Rattus norvegicus [Chow 2000]
- 1.74 s-1 for 2-aminobenzoyl-GGFLRKLGQ-ethylenediamine-2,4-dinitrophenyl (pH 7.0, hydrolysis of the peptide series 2-aminobenzoyl-GGFLRKXGQ-ethylenediamine-2,4-dinitrophenyl); Rattus norvegicus [Chow 2000]
- 1.81 s-1 for calcitonin (pH 7.0, 37°C); Mus musculus [Chow 2003]
- 1.85 s-1 for 2-aminobenzoyl-GGYLRKVGQ-ethylenediamine-2,4-dinitrophenyl (pH 7.0, hydrolysis of the peptide series 2-aminobenzoyl-GGXLRKVGQ-ethylenediamine-2,4-dinitrophenyl); Rattus norvegicus [Chow 2000]
- 12.09 s-1 for 2-aminobenzoyl-GGFIKRVGQ-ethylenediamine-2,4-dinitrophenyl (pH 7.0, hydrolysis of the peptide series 2-aminobenzoyl-GGFIXXVGQ-ethylenediamine-2,4-dinitrophenyl); Rattus norvegicus [Chow 2000]
- 13.69 s-1 for 2-aminobenzoyl-GGFLRKHGQ-ethylenediamine-2,4-dinitrophenyl (pH 7.0, hydrolysis of the peptide series 2-aminobenzoyl-GGFLRKXGQ-ethylenediamine-2,4-dinitrophenyl); Rattus norvegicus [Chow 2000]
- 15.73 s-1 for 2-aminobenzoyl-GGFIRRVGQ-ethylenediamine-2,4-dinitrophenyl (pH 7.0, hydrolysis of the peptide series 2-aminobenzoyl-GGFIXXVGQ-ethylenediamine-2,4-dinitrophenyl); Rattus norvegicus [Chow 2000]
- 18.99 s-1 for 2-aminobenzoyl-GGFYRRVGQ-ethylenediamine-2,4-dinitrophenyl (pH 7.0, hydrolysis of the peptide series 2-aminobenzoyl-GGFYXXVGQ-ethylenediamine-2,4-dinitrophenyl); Rattus norvegicus [Chow 2000]
- 2.04 s-1 for 2-aminobenzoyl-GGFLRKAGQ-ethylenediamine-2,4-dinitrophenyl (pH 7.0, hydrolysis of the peptide series 2-aminobenzoyl-GGFLRKXGQ-ethylenediamine-2,4-dinitrophenyl); Rattus norvegicus [Chow 2000]
- 2.04 s-1 for 2-aminobenzoyl-GGFLRKIGQ-ethylenediamine-2,4-dinitrophenyl (pH 7.0, hydrolysis of the peptide series 2-aminobenzoyl-GGFLRKXGQ-ethylenediamine-2,4-dinitrophenyl); Rattus norvegicus [Chow 2000]
- 2.16 s-1 for 2-aminobenzoyl-GGFLKKVGQ-ethylenediamine-2,4-dinitrophenyl (pH 7.0, hydrolysis of the peptide series 2-aminobenzoyl-GGFLXXVGQ-ethylenediamine-2,4-dinitrophenyl); Rattus norvegicus [Chow 2000]
- 2.48 s-1 for 2-aminobenzoyl-GGFLRKVGQ-ethylenediamine-2,4-dinitrophenyl (pH 7.0, hydrolysis of the peptide series 2-aminobenzoyl-GGFXRKVGQ-ethylenediamine-2,4-dinitrophenyl and hydrolysis of the peptide series 2-aminobenzoyl-GGFLRKXGQ-ethylenediamine-2,4-dinitrophenyl and hydrolysis of the peptide series 2-aminobenzoyl-GGXLRKVGQ-ethylenediamine-2,4-dinitrophenyl and hydrolysis of the peptide series 2-aminobenzoyl-GGFLXXVGQ-ethylenediamine-2,4-dinitrophenyl); Rattus norvegicus [Chow 2000]
- 2.59 s-1 for 2-aminobenzoyl-GGFYRKVGQ-ethylenediamine-2,4-dinitrophenyl (pH 7.0, hydrolysis of the peptide series 2-aminobenzoyl-GGFXRKVGQ-ethylenediamine-2,4-dinitrophenyl and hydrolysis of the peptide series 2-aminobenzoyl-GGFLXXVGQ-ethylenediamine-2,4-dinitrophenyl); Rattus norvegicus [Chow 2000]
- 2.63 s-1 for 2-aminobenzoyl-GGFYRKVGQ-ethylenediamine-2,4-dinitrophenyl (pH 7.0, hydrolysis of the peptide series 2-aminobenzoyl-GGFYXXVGQ-ethylenediamine-2,4-dinitrophenyl); Rattus norvegicus [Chow 2000]
- 2.77 s-1 for 2-aminobenzoyl-GGFLRKMGQ-ethylenediamine-2,4-dinitrophenyl (pH 7.0, hydrolysis of the peptide series 2-aminobenzoyl-GGFLRKXGQ-ethylenediamine-2,4-dinitrophenyl); Rattus norvegicus [Chow 2000]
- 2.83 s-1 for 2-aminobenzoyl-GGFFRKVGQ-ethylenediamine-2,4-dinitrophenyl (pH 7.0, hydrolysis of the peptide series 2-aminobenzoyl-GGFXRKVGQ-ethylenediamine-2,4-dinitrophenyl); Rattus norvegicus [Chow 2000]
- 2.94 s-1 for 2-aminobenzoyl-GGFLRKFGQ-ethylenediamine-2,4-dinitrophenyl (pH 7.0, hydrolysis of the peptide series 2-aminobenzoyl-GGFLRKXGQ-ethylenediamine-2,4-dinitrophenyl); Rattus norvegicus [Chow 2000]
- 2.94 s-1 for calcitonin (pH 7.0, 37°C); Mus musculus [Chow 2003]
- 3.24 s-1 for 2-aminobenzoyl-GGVLRKVGQ-ethylenediamine-2,4-dinitrophenyl (pH 7.0, hydrolysis of the peptide series 2-aminobenzoyl-GGXLRKVGQ-ethylenediamine-2,4-dinitrophenyl); Rattus norvegicus [Chow 2000]
- 3.3 s-1 for 2-aminobenzoyl-GGFIRRVGQ-N-(2,4-dinitrophenyl)ethylenediamine (pH 7.0, 37°C); Mus musculus [Chow 2003]
- 3.3 s-1 for beta-endorphin (pH 7.0, 37°C); Mus musculus [Chow 2003]
- 3.88 s-1 for 2-aminobenzoyl-GGALRKVGQ-ethylenediamine-2,4-dinitrophenyl (pH 7.0, hydrolysis of the peptide series 2-aminobenzoyl-GGXLRKVGQ-ethylenediamine-2,4-dinitrophenyl); Rattus norvegicus [Chow 2000]
- 4.36 s-1 for 2-aminobenzoyl-GGHLRKVGQ-ethylenediamine-2,4-dinitrophenyl (pH 7.0, hydrolysis of the peptide series 2-aminobenzoyl-GGXLRKVGQ-ethylenediamine-2,4-dinitrophenyl); Rattus norvegicus [Chow 2000]
- 4.65 s-1 for 2-aminobenzoyl-GGFLRKSGQ-ethylenediamine-2,4-dinitrophenyl (pH 7.0, hydrolysis of the peptide series 2-aminobenzoyl-GGFLRKXGQ-ethylenediamine-2,4-dinitrophenyl); Rattus norvegicus [Chow 2000]
- 4.84 s-1 for 2-aminobenzoyl-GGILRKVGQ-ethylenediamine-2,4-dinitrophenyl (pH 7.0, hydrolysis of the peptide series 2-aminobenzoyl-GGXLRKVGQ-ethylenediamine-2,4-dinitrophenyl); Rattus norvegicus [Chow 2000]
- 4.86 s-1 for 2-aminobenzoyl-GGFMRKVGQ-ethylenediamine-2,4-dinitrophenyl (pH 7.0, hydrolysis of the peptide series 2-aminobenzoyl-GGFXRKVGQ-ethylenediamine-2,4-dinitrophenyl); Rattus norvegicus [Chow 2000]
- 4.95 s-1 for 2-aminobenzoyl-GGWLRKVGQ-ethylenediamine-2,4-dinitrophenyl (pH 7.0, hydrolysis of the peptide series 2-aminobenzoyl-GGXLRKVGQ-ethylenediamine-2,4-dinitrophenyl); Rattus norvegicus [Chow 2000]
- 5.03 s-1 for 2-aminobenzoyl-GGFIRRVGQ-N-(2,4-dinitrophenyl)ethylenediamine (pH 7.0, 37°C); Mus musculus [Chow 2003]
- 5.03 s-1 for beta-endorphin (pH 7.0, 37°C); Mus musculus [Chow 2003]
- 5.61 s-1 for 2-aminobenzoyl-GGFLRKWGQ-ethylenediamine-2,4-dinitrophenyl (pH 7.0, hydrolysis of the peptide series 2-aminobenzoyl-GGFLRKXGQ-ethylenediamine-2,4-dinitrophenyl); Rattus norvegicus [Chow 2000]
- 5.83 s-1 for 2-aminobenzoyl-GGLLRKVGQ-ethylenediamine-2,4-dinitrophenyl (pH 7.0, hydrolysis of the peptide series 2-aminobenzoyl-GGXLRKVGQ-ethylenediamine-2,4-dinitrophenyl); Rattus norvegicus [Chow 2000]
- 6.08 s-1 for 2-aminobenzoyl-TPLVTLX1X2NAIIKQED(2,4-dinitrophenyl) (pH 7.0, 37°C, FK); Mus musculus [Chow 2003]
- 6.08 s-1 for 2-aminobenzoyl-TPLVTLX1X2NAIIKQED(2,4-dinitrophenyl) (pH 7.0, 37°C, FR); Mus musculus [Chow 2003]
- 6.08 s-1 for 2-aminobenzoyl-TPLVTLX1X2NAIIKQED(2,4-dinitrophenyl) (pH 7.0, 37°C, RK); Mus musculus [Chow 2003]
- 6.08 s-1 for 2-aminobenzoyl-TPLVTLX1X2NAIIKQED(2,4-dinitrophenyl) (pH 7.0, 37°C, YK); Mus musculus [Chow 2003]
- 6.08 s-1 for Somatostatin-14 (pH 7.0, 37°C); Mus musculus [Chow 2003]
- 6.9 s-1 for 2-aminobenzoyl-GGFHRKVGQ-ethylenediamine-2,4-dinitrophenyl (pH 7.0, hydrolysis of the peptide series 2-aminobenzoyl-GGFXRKVGQ-ethylenediamine-2,4-dinitrophenyl); Rattus norvegicus [Chow 2000]
- 7.68 s-1 for 2-aminobenzoyl-GFSPFRSSRQED(2,4-dinitrophenyl) (pH 7.0, 37°C); Mus musculus [Chow 2003]
- 7.84 s-1 for 2-aminobenzoyl-GGMLRKVGQ-ethylenediamine-2,4-dinitrophenyl (pH 7.0, hydrolysis of the peptide series 2-aminobenzoyl-GGXLRKVGQ-ethylenediamine-2,4-dinitrophenyl); Rattus norvegicus [Chow 2000]
- 8.53 s-1 for 2-aminobenzoyl-GGSLRKVGQ-ethylenediamine-2,4-dinitrophenyl (pH 7.0, hydrolysis of the peptide series 2-aminobenzoyl-GGXLRKVGQ-ethylenediamine-2,4-dinitrophenyl); Rattus norvegicus [Chow 2000]
- 9.48 s-1 for 2-aminobenzoyl-MISLMKRPQED(2,4-dinitrophenyl) (pH 7.0, 37°C); Mus musculus [Chow 2003]
- 9.75 s-1 for 2-aminobenzoyl-GGFLKRVGQ-ethylenediamine-2,4-dinitrophenyl (pH 7.0, hydrolysis of the peptide series 2-aminobenzoyl-GGFLXXVGQ-ethylenediamine-2,4-dinitrophenyl); Rattus norvegicus [Chow 2000]
- 9.92 s-1 for 2-aminobenzoyl-GGFLRRVGQ-ethylenediamine-2,4-dinitrophenyl (pH 7.0, hydrolysis of the peptide series 2-aminobenzoyl-GGFLXXVGQ-ethylenediamine-2,4-dinitrophenyl); Rattus norvegicus [Chow 2000]
- for 2-aminobenzoyl-MISLMKRPPGFSPFRSSRI-NH2 (pH 7.0, 37°C); Mus musculus [Chow 2003]

Enzyme: EC 3.4.24.61: nardilysin.

References:
[Chesneau 1994] Chesneau, V.; Pierotti, A.R.; Barre, N.; Creminon, C.; Tougard, C.; Cohen, P. Isolation and characterization of a dibasic selective metalloendopeptidase from rat testes that cleaves at the amino terminus of arginine residues (1994), J. Biol. Chem., 269, 2056-2061.
[Gomez 1985] Gomez, S.; Gluschankof, P.; Morel, A.; Cohen, P. The somatostatin-28 convertase of rat brain cortex is associated with secretory granule membranes (1985), J. Biol. Chem., 260, 10541-10545.
[Gluschankof 1987] Gluschankof, P.; Gomez, S.; Morel, A.; Cohen, P. Enzymes that process somatostatin precursors. A novel endoprotease that cleaves before the arginine-lysine doublet is involved in somatostatin-28 convertase activity of rat brain cortex (1987), J. Biol. Chem., 262, 9615-9620.
[Pierotti 1994] Pierotti, A.R.; Prat, A.; Chesneau, V.; Gaudoux, F.; Leseney, A.M.; Foulon, T.; Cohen, P. N-Arginine dibasic convertase, a metalloendopeptidase as a prototype of a class of processing enzymes (1994), Proc. Natl. Acad. Sci. USA, 91, 6078-6082.
[Cohen 1995] Cohen, P.; Pierotti, A.R.; Chesneau, V.; Foulon, T.; Prat, A. N-arginine dibasic convertase (1995), Methods Enzymol., 248, 703-716.
[Foulon 1997] Foulon, T.; Cadel, S.; Prat, A.; Chesneau, V.; Hospital, V.; Segretain, D.; Cohen, P. NRD convertase and aminopeptidase B: two processing metallopeptidases with a selectivity for basic residues (1997), Ann. Endocrinol. (Paris), 58, 357-364.
[Csuhai 1999] Csuhai, E.; Juliano, M.A.; Juliano, L.; Hersh, L.B. Kinetic analysis of spermine binding to NRD convertase (1999), Arch. Biochem. Biophys., 362, 291-300.
[Ma 2002] Ma, Z.; Chow, K.M.; Csuhai, E.; Hersh, L.B. The use of proteolysis to study the structure of nardilysin (2002), Arch. Biochem. Biophys., 401, 198-204.
[Chow 2003] Chow, K.M.; Oakley, O.; Goodman, J.; Ma, Z.; Juliano, M.A.; Juliano, L.; Hersh, L.B. Nardilysin cleaves peptides at monobasic sites (2003), Biochemistry, 42, 2239-2244.
[Chow 2000] Chow, K.M.; Csuhai, E.; Juliano, M.A.; St Pyrek, J.; Juliano, L.; Hersh, L.B. Studies on the subsite specificity of rat nardilysin (N-arginine dibasic convertase) (2000), J. Biol. Chem., 275, 19545-19551.
[Chow 2005] Chow, K.M.; Ma, Z.; Cai, J.; Pierce, W.M.; Hersh, L.B. Nardilysin facilitates complex formation between mitochondrial malate dehydrogenase and citrate synthase (2005), Biochim. Biophys. Acta, 1723, 292-301.
[Bernstein 2007] Bernstein, H.; Stricker, R.; Dobrowolny, H.; Truebner, K.; Bogerts, B.; Reiser, G. Histochemical evidence for wide expression of the metalloendopeptidase nardilysin in human brain neurons (2007), Neuroscience, 146, 1513-1523.
[Korovkina 2009] Korovkina, V.P.; Stamnes, S.J.; Brainard, A.M.; England, S.K. Nardilysin convertase regulates the function of the maxi-K channel isoform mK44 in human myometrium (2009), Am. J. Physiol. Cell Physiol., 296, C433-C440.
[Borrmann 2011b] Borrmann, C.; Stricker, R.; Reiser, G. Retinoic acid-induced upregulation of the metalloendopeptidase nardilysin is accelerated by co-expression of the brain-specific protein p42(IP4) (centaurin alpha1; ADAP1) in neuroblastoma cells (2011), Neurochem. Int., 59, 936-944.
[Kanda 2012] Kanda, K.; Komekado, H.; Sawabu, T.; Ishizu, S.; Nakanishi, Y.; Nakatsuji, M.; Akitake-Kawano, R.; Ohno, M.; Hiraoka, Y.; Kawada, M.; Kawada, K.; Sakai, Y.; Matsumoto, K.; Kunichika, M.; Kimura, T.; Seno, H.; Nishi, E.; Chiba, T. Nardilysin and ADAM proteases promote gastric cancer cell growth by activating intrinsic cytokine signalling via enhanced ectodomain shedding of TNF-alpha (2012), EMBO Mol. Med., 4, 396-411.
[Hiraoka 2014] Hiraoka, Y.; Matsuoka, T.; Ohno, M.; Nakamura, K.; Saijo, S.; Matsumura, S.; Nishi, K.; Sakamoto, J.; Chen, P.; Inoue, K.; Fushiki, T.; Kita, T.; Kimura, T.; Nishi, E. Critical roles of nardilysin in the maintenance of body temperature homoeostasis (2014), Nat. Commun., 5, 3224.
[BRENDA reference 752627] BRENDA reference 752627